CXCL1 (Homo sapiens): relations recorded in Comparative Toxicogenomics Database
Gene-to-gene relations here were derived automatically, often by joining two papers through a shared chemical. They need not mean that one gene acts on the other.

CXCL1 changes the state of MMP9.
CXCL1 controls production of inositol phosphate [PMID 14505796].
CXCL1 has its expression controlled by ADIPOQ; CD4 [PMID 21949094]; CSF3 [PMID 35798096]; IFNG [PMID 21572044]; IL17A [PMID 29501574]; IL1A; IL33 [PMID 21949094]; LCN2 [PMID 24570342]; MEG3 [PMID 35006638]; MIR6515 [PMID 35798096]; NAT10 [PMID 35877022]; NFKBIA [PMID 17999991]; NLRP10 [PMID 29501574]; NOD2 [PMID 22003189]; TNF [PMID 35724838]; TNFAIP6 [PMID 12401803].
CXCL1 has its state changed by ABCC2 [PMID 23638009, 25219656, 27377055, 28555929, 29681089, 31822346]; AGTR1 [PMID 23638009, 25219656, 26599707, 27377055, 28555929, 31822346]; AKR1C3 [PMID 16317058, 19010312, 21910479, 33491125]; AKR7A2 [PMID 21910479, 33491125]; ALB [PMID 11961005, 33491125]; ALOX5 [PMID 10698703, 33491125]; AOC3 [PMID 16081681, 33491125]; APP [PMID 12192006, 23638009, 24276282, 25219656, 27377055, 28555929 and 3 more]; ARSB [PMID 25833952, 29794138]; ATP7A [PMID 29058724, 33491125]; BICD1 [PMID 23638009, 25219656, 27377055, 28555929, 31822346, 31846791]; CAT [PMID 7491977, 9825118, 11297530, 11641398, 18930813, 19231354 and 13 more]; CDH13 [PMID 23638009, 25219656, 27377055, 28555929, 30476760, 31822346]; CGB3 [PMID 8263139, 16317058]; CGB5 [PMID 8263139, 16317058]; CGB8 [PMID 8263139, 16317058]; CSF2 [PMID 33491125, 37871686]; CTSK; CTSL; CTSS; CXCL10 [PMID 12549928]; CYP1A1 [PMID 23638009, 25061110, 25219656, 27377055, 28555929, 29627601 and 3 more]; CYP1A2 [PMID 23638009, 25061110, 25219656, 27377055, 28555929, 29681089 and 2 more]; CYP2B6 [PMID 23638009, 25219656, 27377055, 28555929, 29681089, 31822346]; CYP2C19 [PMID 23638009, 25219656, 27377055, 28555929, 29681089, 31822346].
CXCL1 has its state changed by CYP2C9 [PMID 25061110, 33491125]; CYP2D6 [PMID 23638009, 25061110, 25219656, 27377055, 28555929, 29681089 and 2 more]; CYP2E1 [PMID 25061110, 33491125]; CYP3A4 [PMID 25061110, 33491125]; CYP4A11 [PMID 25061110, 33491125]; DCXR [PMID 28595002, 33491125]; ELAVL1 [PMID 22003189]; FSHB [PMID 8263139, 16317058]; GEMIN4 [PMID 23638009, 25219656, 27377055, 28555929, 31822346]; GPX1 [PMID 8824885, 33491125]; GRB14 [PMID 23638009, 25219656, 27281273, 27377055, 28555929, 31822346]; GSTP1 [PMID 22228263, 23638009, 24117884, 25219656, 27377055, 28555929 and 2 more]; HIF1A [PMID 18832182]; HPSE [PMID 17121850]; HTN3 [PMID 18975018, 33491125]; IAPP [PMID 23793354, 33491125]; IFNG [PMID 24518246, 33491125]; IGF1 [PMID 22843358, 33491125]; IL13 [PMID 24518246, 33491125]; IL1B [PMID 10802230, 12231210, 33491125]; IL1F10 [PMID 23638009, 25219656, 27377055, 28555929, 31822346, 31846791]; IL1RN [PMID 23638009, 25219656, 27377055, 28555929, 31822346, 31846791]; IL6 [PMID 23638009, 25133672, 25219656, 26911440, 27377055, 28555929 and 1 more]; INS [PMID 22031853, 33491125]; KCNQ1 [PMID 23638009, 25219656, 27281273, 27377055, 28555929, 31822346].
CXCL1 has its state changed by LHB [PMID 8263139, 16317058]; MIR149 [PMID 23638009, 25219656, 27377055, 28555929, 31822346, 34331613]; NAT2 [PMID 23638009, 25219656, 27377055, 28555929, 29681089, 31822346]; NOD2 [PMID 22003189]; NQO1 [PMID 9343371, 15044633, 33491125]; POR [PMID 20561902, 21215309, 25061110, 27558805, 29058724, 33491125]; PRDX1 [PMID 33491125]; PRKAA2 [PMID 23638009, 25219656, 27377055, 28555929, 29753072, 31822346]; PRKCD [PMID 25523949, 33491125]; PRL [PMID 2943108, 16317058]; PRNP [PMID 17112476, 33491125]; PSEN1 [PMID 23638009, 25219656, 27377055, 28555929, 31822346, 33971107]; PTGS2 [PMID 18832182]; PTPRD [PMID 23638009, 25219656, 27281273, 27377055, 28555929, 31822346]; SIRT6 [PMID 33491125, 36356655]; SLC45A4 [PMID 29058724, 33491125]; SLCO1B1 [PMID 12231210, 21430235, 23638009, 25219656, 27377055, 28555929 and 2 more]; SLCO1B3 [PMID 12231210, 21430235, 23638009, 25219656, 27377055, 28555929 and 2 more]; SLCO2B1 [PMID 12231210, 21430235]; SNCA [PMID 33491125]; SOD1 [PMID 8824885, 33491125]; SOD2 [PMID 10464329, 11297530, 12538496, 16162655, 16910777, 18930813 and 11 more]; TAB2 [PMID 23638009, 25219656, 27377055, 28555929, 31822346]; TNF [PMID 7534305, 9374527, 10802230, 12723939, 19608869, 20978231 and 2 more]; TRPV1 [PMID 23638009, 25219656, 26599707, 27377055, 28555929, 31822346].
CXCL1 has its state changed by UBE2E2 [PMID 23638009, 25219656, 27281273, 27377055, 28555929, 31822346]; VEGFA [PMID 31162603, 33491125]; VPS26A [PMID 23638009, 25219656, 27281273, 27377055, 28555929, 31822346]; XPC [PMID 23638009, 25219656, 26655675, 27377055, 28555929, 31822346].
CXCL1 is affected by (-)-anisomycin [PMID 22003189]; (-)-epigallocatechin 3-gallate [PMID 22079256]; (1->3)-beta-D-glucan; 1,3-benzothiazole-2-thiol [PMID 20713136]; 1,4-phenylenediamine [PMID 20713136]; 1-chloro-2,4-dinitrobenzene [PMID 19647056, 20146380, 20713136, 21404309, 28219650, 28826779]; 1-nitropyrene [PMID 19041380, 19428942, 19879285]; 17beta-estradiol [PMID 25878060]; 17beta-hydroxy-5alpha-androstan-3-one [PMID 16317058]; 2,2',4,4'-Tetrabromodiphenyl ether [PMID 23146750]; 2,2',5,5'-tetrachlorobiphenyl [PMID 36804509]; 2,3,7,8-tetrachlorodibenzodioxine [PMID 16054899, 17320037, 17407152, 17942748, 19770486, 20959002 and 5 more]; 2-tert-butylhydroquinone [PMID 30806763, 35724838]; 22-Hydroxycholesterol [PMID 19426978]; 3,3',4,4',5-pentachlorobiphenyl [PMID 28351761, 35618242]; 3-Nitrofluoranthene [PMID 19879285]; 4,4'-sulfonyldiphenol [PMID 25912373]; 6alpha-methylprednisolone [PMID 19192274]; 9-cis-retinoic acid [PMID 15982314]; Arsenic [PMID 12928151, 18039032, 24675094]; Bardoxolone methyl [PMID 35724838]; Copper [PMID 24403277]; Dasatinib [PMID 17962511]; Delta(9)-tetrahydrocannabinol [PMID 29691375]; N(alpha)-methyl-L-tryptophan [PMID 22595364, 31054353].
CXCL1 is affected by N-acetyl-L-cysteine [PMID 17395010]; N-benzyloxycarbonyl-L-leucyl-L-leucyl-L-leucinal [PMID 11698246]; Phytolaccoside E [PMID 36460195]; Polystyrenes [PMID 25102311]; Primycin [PMID 28916286]; Resveratrol [PMID 20036306, 22933405]; S-(1,2-dichlorovinyl)-L-cysteine [PMID 35811015]; SB 203580 [PMID 28176455, 35006638]; Selenium [PMID 17293063]; Tiron [PMID 17395010]; acetylsalicylic acid [PMID 14742690, 17303692]; aflatoxin B1 [PMID 27153756]; aldehyde [PMID 25014914]; all-trans-4-oxoretinoic acid [PMID 15982314]; all-trans-retinoic acid [PMID 15982314]; amphotericin B [PMID 28534445]; andrographolide [PMID 35724838]; apocynin [PMID 22414048]; aripiprazole [PMID 31476115]; arsenite(3-) [PMID 18296743, 32406909, 33010264]; asbestos [PMID 18795166, 25162674]; atrazine [PMID 22378314]; benzene [PMID 16188089, 20036648]; benzo[a]pyrene [PMID 20064835, 22228805, 28351761]; benzo[a]pyrene diol epoxide I [PMID 18197826].
CXCL1 is affected by beryllium sulfate [PMID 16314022]; beta-naphthoflavone [PMID 32151702]; bis(2-chloroethyl) sulfide [PMID 27605419, 33491125]; bisphenol A [PMID 27685785, 32145629, 32156529]; bortezomib [PMID 15509775]; butanal [PMID 26079696]; cadmium dichloride [PMID 26472689, 28666365]; calcitriol [PMID 22615136]; cannabidiol [PMID 31250491, 33244087]; cannabinoid [PMID 31250491]; chloropicrin [PMID 26352163]; chondroitin sulfate [PMID 25833952]; chromium(6+) [PMID 30690063]; cinnamaldehyde [PMID 30806763]; cisplatin [PMID 21949094]; clozapine [PMID 17346280, 36482696]; cobalt dichloride [PMID 19320972]; cobalt(2+) sulfate [PMID 20713136]; copper(II) sulfate [PMID 19549813]; crocidolite asbestos [PMID 18687144, 24160326, 25351596, 25757056, 26839332]; crotonaldehyde [PMID 20471460]; curcumin [PMID 17999991]; cyanuric chloride [PMID 20713136]; cyclosporin A [PMID 19770486, 27989131]; deoxynivalenol [PMID 15371230, 15681167, 22003189, 22968694, 27757495].
CXCL1 is affected by dinitrogen [PMID 30711708]; doramapimod [PMID 14997032]; doxorubicin [PMID 29803840]; eugenol [PMID 20713136]; ferric oxide [PMID 35872045]; fluticasone [PMID 31822346]; formaldehyde [PMID 17938736]; fumonisin B1 [PMID 27757495]; gemcitabine [PMID 17039268]; gossypol [PMID 19825521]; heparan sulfate; hydrogen peroxide [PMID 32949572, 33491125, 35123994]; hydroxychloroquine [PMID 28863153]; isotretinoin [PMID 15982314]; lipopolysaccharide [PMID 9122163, 12963494, 15371095, 16880258, 17076685, 19428942 and 14 more]; mesalamine [PMID 12231210]; methotrexate [PMID 21678067, 24449571, 28863153]; methylisothiazolinone [PMID 30806763]; mifepristone [PMID 17584828]; mono(2-ethylhexyl) phthalate [PMID 16809437, 27384973, 36695872]; muramyl dipeptide [PMID 22003189]; nickel atom [PMID 25583101]; nickel dichloride [PMID 17312168]; nickel sulfate [PMID 16166746, 16780908, 18832182]; o-anisidine [PMID 28089782].
CXCL1 is affected by ozone [PMID 8603703, 9230754, 11777981, 14754758, 15371095, 16716893 and 16 more]; paracetamol [PMID 29067470]; paraquat [PMID 32680482, 34097952]; pentanal [PMID 26079696]; perfluorobutyric acid [PMID 36251517]; perfluorooctane-1-sulfonic acid [PMID 33772556]; perfluorooctanoic acid [PMID 33772556, 36251517]; phorbol 13-acetate 12-myristate [PMID 9122163]; piroxicam [PMID 19192274]; potassium chromate [PMID 22079256, 22714537]; prednisolone [PMID 19192274]; progesterone [PMID 22615136]; propanal [PMID 26079696]; ritonavir [PMID 26626330]; rofecoxib [PMID 17070997]; silicon dioxide [PMID 19428942, 21414392, 22431001, 23221170, 23806026, 25351596 and 4 more]; silver molecular entity [PMID 30711708]; sodium arsenite [PMID 12016162, 12377979, 12727804, 21911445, 24570342, 26008221 and 4 more]; sodium aurothiomalate [PMID 19192274]; sodium dodecyl sulfate [PMID 28826779, 31734321]; sulfapyridine [PMID 12231210]; sulfasalazine [PMID 12231210, 28863153]; sulforaphane [PMID 32387680, 35724838]; tebufenpyrad [PMID 33512557]; tert-butyl hydroperoxide [PMID 15336504].
CXCL1 is affected by testosterone [PMID 33359661]; titanium dioxide [PMID 19695317, 20005940, 30012374, 30711708]; trichostatin A [PMID 24935251]; troglitazone [PMID 19140230, 31294483]; tunicamycin [PMID 33545341]; ursodeoxycholic acid [PMID 24312631]; valproic acid [PMID 24935251, 29154799]; vanadyl sulfate [PMID 16330358]; zinc acetate [PMID 21974847]; zinc dichloride [PMID 19428942]; zoledronic acid [PMID 19825521, 24714768].
CXCL1 is in a complex with CXCR2.